Reaction: 1,2-Diacyl-sn-glycerol(14:0/16:3(6Z,9Z,12Z)) (MNXM1091501) + Digalactosyl-diacylglycerol(20:5(5Z,8Z,11Z,14Z,17Z)/16:2(9Z,12Z)) (MNXM1092846) = 1,2-Diacyl-3-O-galactosyl-sn-glycerol(14:0/16:3(6Z,9Z,12Z)) (MNXM1093365) + 1,2-Diacyl-3-O-galactosyl-sn-glycerol(20:5(5Z,8Z,11Z,14Z,17Z)/16:2(9Z,12Z)) (MNXM1093379)
Not balanced or not checked.

The same reaction in each source database:
- BiGG: Digalactosyl-diacylglycerol(20:5(5Z,8Z,11Z,14Z,17Z)/16:2(9Z,12Z)) + 1,2-Diacyl-sn-glycerol(14:0/16:3(6Z,9Z,12Z)) = 1,2-Diacyl-3-O-galactosyl-sn-glycerol(20:5(5Z,8Z,11Z,14Z,17Z)/16:2(9Z,12Z)) + 1,2-Diacyl-3-O-galactosyl-sn-glycerol(14:0/16:3(6Z,9Z,12Z))

Names: Galactolipid galactosyltransferase(20:5(5Z,8Z,11Z,14Z,17Z)/16:2(9Z,12Z))

Source identifiers: BiGG GGGT_EPA_HDDE_13_h
MetaNetX MNXR157575
